A simplified summary of the signaling involved in response to TPA and leading to the process of EMT on HepG2 cells
Crosstalk between Beta-Catenin and Snail in the Induction of Epithelial to Mesenchymal Transition in Hepatocarcinoma: Role of the ERK1/2 Pathway. Nathalie Zucchini-Pascal, et al. Int J Mol Sci. 2013 Oct;14(10):20768-20792. PMC3821642, S1

A simplified summary of the signaling involved in response to TPA and leading to the process of EMT on HepG2 cells. This study highlights the formation of a complex network governed by ERK1/2 signaling pathway, converging on the coregulation of Snail and the Wnt/β-catenin pathway and responsible for the onset and the progression of EMT in hepatocellular carcinoma cells.

Candidate Homo sapiens genes, from OCR of the figure and alias matching: WNT3, WNT9B, WNT7A, WNT8B, MAPK1, WNT10A, WNT5A, WNT7B, WNT9A, WNT2B, WNT10B, WNT2, WNT5B, WNT8A, WNT11, WNT1, WNT3A, MAPK3, SNAI1, WNT16, CTNNB1, WNT4, WNT6
